Pathway figure: Action of antifungal drug classes and the associated principal forms of acquired resistance
Paper: Overcoming
Global Antifungal Challenges: Medical and
Agricultural Aspects. László Galgóczy, et al. ACS Bio Med Chem Au. 2025 Jul 02;5(4). PMC12371507, F3
Text mining of the figure suggests these Homo sapiens genes: ERG, MSH2, SQLE

Caption: Mechanisms of action of antifungal drug classes and the associated principal forms of acquired resistance. (a) Polyene resistance: (1) altered cell membrane permeability, (2) loss-of-function mutations in ergosterol biosynthesis genes, (3) changes in membrane sterol composition, and (4) induction of genes promoting tolerance and stress response pathways. Mechanism of action (MA): formation of a polyene-ergosterol complex, decreasing the protein gradient and resulting in osmotic lysis. (b) Azole resistance: (1) point mutations in the gene encoding the target (lanosterol 14α-demethylase), (2) target overproduction, (3) efflux pump overproduction or hyperactivity, (4) hypermutation in the target and housekeeping genes, and (5) heteroresistance and aneuploidy. MA: lanosterol 14α-demethylase inhibition. (c) Pyrimidine analog resistance: (1) target gene (cytosine deaminase and flucytosine resistance) mutations. MA: RNA and DNA synthesis inhibition. (d) Allylamine resistance: (1) target gene (squalene epoxidase) mutations, (2) antifungal compound degradation, (3) efflux pump overproduction or hyperactivity, and (4) induction of stress response pathways. MA: squalene epoxidase inhibition. (e) Echinocandin resistance: (1) point mutations in the gene encoding the target (1,3-β-glucan synthase subunit [FKS1]) and (2) cell wall stress response pathway activation. MA: 1,3-β-glucan synthase inhibition. (f) Triterpenoid resistance: (1) point mutations in the gene encoding the target (1,3-β-glucan synthase subunit [FKS2]) and (2) unknown responses to cell wall stress. MA: 1,3-β-glucan synthase inhibition. 5-FU: 5-fluorouridine, CYP51A/ERG11: lanosterol 14α-demethylase, ERG: ergosterol biosynthesis genes, FCY: cytosine deaminase gene, FCA: flucytosine resistance gene, FdUMP: 5′-fluoro deoxyuridine monophosphate, Fks1p and Fks2p: 3-β-glucan synthase subunits, FUR1: uracil phosphoribosyltransferase gene, hsp: heat shock protein gene, Hsp90: heat shock protein 90, MSH2: azole resistance gene, salA: salicylate 1-monooxygenase gene SalA: salicylate 1-monooxygenase, sqle: squalene epoxidase gene. Asterisks indicate mutations. The figure is adapted from Fisher et al. and updated using information presented in Martinez-Rossi et al., and with the original literature findings. Panels (a)–(f) are adapted by permission from Macmillan Publishers Ltd.: NATURE REVIEWS MICROBIOLOGY Fisher, M.C. et al. Tackling the emerging threat of antifungal resistance to human health. Nat. Rev. Microbiol. 2022, 20(9), 557–571, copyright 2022
